Pathway figure: Responses observed in Arabidopsis seedlings exposed to Serendipita VOCs or 1500 ppm CO2(A) and a tentative model explaining these observations (B)
Paper: Respiratory CO2 Combined With a Blend of Volatiles Emitted by Endophytic Serendipita Strains Strongly Stimulate Growth of Arabidopsis Implicating Auxin and Cytokinin Signaling. Jolien Venneman, et al. Front Plant Sci. 2020;11:544435. PMC7492573, F11

Caption: Overview of the responses observed in Arabidopsis seedlings exposed to Serendipita VOCs or 1500 ppm CO2(A) and a tentative model explaining these observations (B). (A) Morphological and physiological changes in roots (supposedly the primary target of rhizofungal VOCs) and shoots upon VOC (purple color) and CO2 (blue) treatment. The illustration of the Arabidopsis plant is modified from figshare.com. (B) Model summarizing the biological processes that might be affected in VOC-exposed plants, based on our own observations combined with transcriptome/proteome data from other studies (especially ). Serendipita VOCs stimulate the photosynthetic reactions (both the light-dependent reactions (e.g., effect on photosystem proteins) and the Calvin Cycle), interfere with hormone signaling pathways, and induce gene expression (see purple markings). The resulting elevated sugar levels, altered hormonal crosstalk, and modified proteome (see asterisks) contribute to plant growth modulation in a direct or indirect way. Augmentation of photosynthetic activity induced by Serendipita VOCs and respiratory CO2 is associated with a rise in the production of the Calvin cycle intermediate glyceraldehyde 3‐phosphate (GAP). The increase in GAP leads to higher sugar levels and stimulates the accumulation of plastidial MEP pathway-derived isoprenoid compounds, including hormones (e.g., CK, ABA), resulting in changes in the expression of genes involved in many different processes. The impact of elevated CO2 is especially linked to an enhanced photosynthetic CO2 fixation through maximization of the carboxylation rates of RuBP by Rubisco. At the same time, the non-productive oxygenation side-reaction in which Rubisco uses O2 as a substrate to oxygenate RuBP is competitively inhibited, preventing the formation of 2‐phosphoglycollate, which is recycled in the energy-demanding photorespiratory pathway instead of the Calvin cycle (). Feedback inhibition of photosynthesis due to elevated carbohydrate levels via a hexokinase-dependent mechanism of glucose sensing () does not occur in the VOC-exposed plants, possibly implicating the downregulation of ABA signal transduction () and increased cytokinin levels (). The increased sucrose and cytokinin levels due to volatile treatment induce the expression of anthocyanin biosynthesis genes through the activation of specific transcription factors of the MYB-bHLH-WD40 (MBW) regulatory complexes, exemplifying the intimate interplay between photosynthesis, carbohydrate-phytohormone metabolism/signaling and gene expression. CK, cytokinin; IAA, indole-3-acetic acid; GAP, glyceraldehyde 3‐phosphate; MEP, methylerythritol 4‐phosphate; ROS, reactive oxygen species; RuBP, ribulose-1,5-biphosphate.
